Ortholog: SWR1-complex protein 3
KEGG ortholog K11682
Symbol: SWC3

Genes in model organisms
* Saccharomyces cerevisiae (budding yeast): SWC3
